Diaminopimelate (DAP) pathway in Pseudomonas aeruginosa
Probing the Role of Meso‐DAP and Lysine for Growth and Pathogenicity of Pseudomonas aeruginosa
. Daniel A. Hawkins, et al. Microbiologyopen. 2025 Dec;14(6). PMC12723192, F1

Diaminopimelate (DAP) pathway in Pseudomonas aeruginosa. The DAP pathway begins with the condensation of ASA and pyruvate to HTPA facilitated by the enzyme, DHDPS. HTPA is non‐enzymatically dehydrated to DHDP. DHDP is further reduced to THDP by DHDPR. The pathway then diverges to one of four sub‐pathways, dependent on the organism, before reconverging at the production of meso‐DAP. Pseudomonas aeruginosa utilizes the succinyl sub‐pathway (orange). meso‐DAP can be utilized in the crosslinking of the Gram‐negative bacterial peptidoglycan layer, a target for antibiotics such as β‐lactams. The decarboxylation of meso‐DAP by DAPDC produces lysine, which is utilized for protein synthesis
